CLASP1: innate immunity interactions
Curated in InnateDB. Organism: Homo sapiens.

CLASP1 interacts with ELAVL1 (physical association; CLASP1 rna). anti bait coimmunoprecipitation, epithelial cell, cervical cancer cell line, PMID 19322201
Ipo13 interacts with CLASP1 (physical association). two hybrid, PMID 27993670